Target: ARHGDIG
Organism: Homo sapiens
Identifier: Q99819
Protein name: Rho GDP-dissociation inhibitor 3

Regulation collected from pathway and interaction resources:
HNF4A (Hepatocyte nuclear factor 4-alpha) induces transcription of ARHGDIG [ExTRI, NTNU.Curated; PMID 22944911]
MAZ (Myc-associated zinc finger protein) induces transcription of ARHGDIG [ExTRI, NTNU.Curated; PMID 22944911]

Intercellular roles and location: intracellular